Hspa4: innate immunity interactions
Curated in InnateDB. Organism: Mus musculus.

- Nfkbia physically interacts with Hspa4 (physical interaction). coimmunoprecipitation, brain, PMID 17473852
- Rela physically interacts with Hspa4 (physical interaction). coimmunoprecipitation, brain, PMID 17473852
- Shc1 interacts with Hspa4 (physical association). coimmunoprecipitation, fibroblast, embryonic fibroblast cell line, PMID 17081113